# ADGRF4
Organism: Homo sapiens
Protein name: Adhesion G protein-coupled receptor F4

Ligands in cell-cell communication lists:
1. Glycerol: listed by MetaLinksDB; metabolite binding; score 545
2. Sulfate: listed by MetaLinksDB; metabolite binding; score 545